Slc11a2 (MGI:MGI:1345279)
Organism: Mus musculus
Type: Gene Ontology causal activity model

Annotated activities:
- Slc11a2 has cobalt ion transmembrane transporter activity [PMID 10942769, PMID 12724326, PMID 16142913]
- Slc11a2 has ferrous iron transmembrane transporter activity [PMID 12522007, PMID 15024413]
- Slc11a2 has iron ion transmembrane transporter activity [PMID 16142913]
- Slc11a2 acts causally upstream of or within erythrocyte development [PMID 15849611]
- Slc11a2 acts causally upstream of or within porphyrin-containing compound biosynthetic process [PMID 658175]
- Slc11a2 acts causally upstream of or within heme biosynthetic process (occurs in reticulocyte) [PMID 11739192]
- Slc11a2 acts causally upstream of or within porphyrin-containing compound metabolic process [PMID 4404581]
- Slc11a2 acts causally upstream of or within iron import into cell [PMID 15024413]
- Slc11a2 acts causally upstream of or within multicellular organismal-level iron ion homeostasis [PMID 18076961]
- Slc11a2 acts causally upstream of or within cobalt ion transport [PMID 10942769, PMID 12724326, PMID 16142913]
- Slc11a2 acts causally upstream of or within iron ion transport [PMID 12522007, PMID 15994289, PMID 16142913]
- Slc11a2 acts causally upstream of or within learning or memory [PMID 19211831]
- Slc11a2 acts causally upstream of or within iron import into cell (occurs in reticulocyte) [PMID 11739192]
- Slc11a2 acts causally upstream of or within iron ion transport (occurs in erythrocyte) [PMID 807277]
- Slc11a2 acts causally upstream of or within dendrite morphogenesis (occurs in hippocampus CA1) [PMID 19211831]
- Slc11a2 acts causally upstream of or within proton transmembrane transport [PMID 15024413]
- Slc11a2 has proton transmembrane transporter activity [PMID 15024413]
Other statements:
- Slc11a2 (located in brush border) [PMID 11090085]
- Slc11a2 (located in cell surface) [PMID 17097837]
- Slc11a2 (located in early endosome) [PMID 12724326]
- Slc11a2 (located in endomembrane system) [PMID 12724326]
- Slc11a2 (located in endosome) [PMID 16227996]
- Slc11a2 (located in plasma membrane) [PMID 10942769]
- Slc11a2 (located in plasma membrane) [PMID 12724326]
- Slc11a2 (located in plasma membrane) [PMID 16227996]
- Slc11a2 (located in plasma membrane) [PMID 16905747]
- Slc11a2 (located in recycling endosome) [PMID 16905747]